adenosine 5'-phosphoramidate + H2O = NH4(+) + AMP
Rhea reaction RHEA:67916

Left side:
- adenosine 5'-phosphoramidate [adenosine 5'-phosphoramidate(1−)]: CHEBI:57890; formula C10H14N6O6P, charge -1; SMILES Nc1ncnc2c1ncn2[C@@H]1O[C@H](COP(N)(=O)[O-])[C@@H](O)[C@H]1O
- H2O [water]: CHEBI:15377; formula H2O, charge 0; SMILES O
Right side:
- NH4(+) [ammonium]: CHEBI:28938; formula H4N, charge 1; SMILES [NH4+]
- AMP [adenosine 5'-monophosphate(2−)]: CHEBI:456215; formula C10H12N5O7P, charge -2; SMILES Nc1ncnc2c1ncn2[C@@H]1O[C@H](COP(=O)([O-])[O-])[C@@H](O)[C@H]1O
Reaction SMILES (left to right): NC1=NC=NC2=C1N=CN2[C@@H]1O[C@H](COP(N)(=O)[O-])[C@@H](O)[C@H]1O.[H]O[H]>>[H][N+]([H])([H])[H].NC1=NC=NC2=C1N=CN2[C@@H]1O[C@H](COP(=O)([O-])[O-])[C@@H](O)[C@H]1O
Status: approved, chemically balanced.
Gene Ontology function: GO:0043530 adenosine 5'-monophosphoramidase activity
Cross-references: MetaCyc RXN-12584

Enzymes curated in Swiss-Prot (25 proteins, 13 organisms):
- Arabidopsis thaliana (Mouse-ear cress): FHIT, Bifunctional bis(5'-adenosyl)-triphosphatase/adenylylsulfatase FHIT (F4KEV7; experimental; PMID:18694747)
- Homo sapiens (Human): HINT1, Adenosine 5'-monophosphoramidase HINT1 (P49773; experimental; PMID:15703176, PMID:16835243, PMID:17217311, PMID:17337452, PMID:22329685, PMID:23614568, PMID:28691797, PMID:29787766, PMID:31990367); FHIT, Bis(5'-adenosyl)-triphosphatase (P49789; experimental; PMID:18694747); HINT2, Adenosine 5'-monophosphoramidase HINT2 (Q9BX68; experimental; PMID:16762638, PMID:31990367); HINT3, Adenosine 5'-monophosphoramidase HINT3 (Q9NQE9; experimental; PMID:17870088)
- Saccharomyces cerevisiae (strain ATCC 204508 / S288c) (Baker's yeast): HNT1, Adenosine 5'-monophosphoramidase HNT1 (Q04344; physiological direction left-to-right; experimental; PMID:11805111)
- Bos taurus (Bovine): HINT1, Adenosine 5'-monophosphoramidase HINT1 (P62958; by similarity); FHIT, Bis(5'-adenosyl)-triphosphatase (Q1KZG4; by similarity); HINT3, Adenosine 5'-monophosphoramidase HINT3 (Q2YDJ4; by similarity); HINT2, Adenosine 5'-monophosphoramidase HINT2 (Q8SQ21; by similarity)
- Candida albicans (strain SC5314 / ATCC MYA-2876) (Yeast): HNT1, Adenosine 5'-monophosphoramidase HNT1 (Q59WG0; physiological direction left-to-right; by similarity)
- Danio rerio (Zebrafish) (Brachydanio rerio): hint3, Adenosine 5'-monophosphoramidase HINT3 (Q5PNN8; by similarity)
- Entamoeba histolytica (strain ATCC 30459 / HM-1:IMSS / ABRM): EHI_093910, Histidine triad nucleotide-binding protein (C4LYI2; by similarity)
- Mus musculus (Mouse): Fhit, Bis(5'-adenosyl)-triphosphatase (O89106; by similarity); Hint1, Adenosine 5'-monophosphoramidase HINT1 (P70349; by similarity); Hint3, Adenosine 5'-monophosphoramidase HINT3 (Q9CPS6; by similarity); Hint2, Adenosine 5'-monophosphoramidase HINT2 (Q9D0S9; by similarity)
- Oryctolagus cuniculus (Rabbit): HINT1, Adenosine 5'-monophosphoramidase HINT1 (P80912; by similarity)
- Pongo abelii (Sumatran orangutan) (Pongo pygmaeus abelii): HINT3, Adenosine 5'-monophosphoramidase HINT3 (Q5R9L4; by similarity); HINT1, Adenosine 5'-monophosphoramidase HINT1 (Q5RF69; by similarity)
- Rattus norvegicus (Rat): Hint1, Adenosine 5'-monophosphoramidase HINT1 (P62959; by similarity); Hint3, Adenosine 5'-monophosphoramidase HINT3 (Q8K3P7; by similarity); Fhit, Bis(5'-adenosyl)-triphosphatase (Q9JIX3; by similarity)
- Schizosaccharomyces pombe (strain 972 / ATCC 24843) (Fission yeast): hnt1, Adenosine 5'-monophosphoramidase hnt1 (O94586; physiological direction left-to-right; by similarity)
- Xenopus tropicalis (Western clawed frog) (Silurana tropicalis): hint3, Adenosine 5'-monophosphoramidase HINT3 (Q28BZ2; by similarity)

Literature: PMID:15703176, PMID:11805111
